MIR4427 (Homo sapiens): relations recorded in Comparative Toxicogenomics Database

MIR4427 is affected by Lactic Acid [PMID 30851411].